MNXR177720: RXN0-6366.c

Reaction: S-adenosyl-L-homocysteine (MNXM1102167) + Protein-methylthio-L-aspartates (MNXM680863) = S-adenosyl-L-methionine (MNXM1363767) + General-Protein-Substrates (MNXM733325)
Not balanced or not checked.
Compounds:
- S-adenosyl-L-homocysteine (MNXM1102167; chebi:57856), C14H20N6O5S, charge 0, SMILES NC1=NC=NC2=C1N=CN2[C@@H]1O[C@H](CSCC[C@H]([NH3+])C(=O)[O-])[C@@H](O)[C@H]1O
- Protein-methylthio-L-aspartates (MNXM680863; seedM:cpd27969)
- S-adenosyl-L-methionine (MNXM1363767; chebi:59789), C15H23N6O5S, charge 1, SMILES C[S+](CC[C@H]([NH3+])C(=O)[O-])C[C@H]1O[C@@H](N2C=NC3=C2N=CN=C3N)[C@H](O)[C@@H]1O
- General-Protein-Substrates (MNXM733325; seedM:cpd27149), C4H5N2O3*4, charge 1, SMILES [*][NH2+][C@@H]([*])C(=O)N[C@@H]([*])C(=O)O[*]

The same reaction in each source database:
- ModelSEED rxn26378 (RXN0-6366.c): S-Adenosyl-L-methionine + General-Protein-Substrates = S-Adenosyl-homocysteine + Protein-methylthio-L-aspartates
